Mea1 (MGI:MGI:96957)
Organism: Mus musculus
Type: Gene Ontology causal activity model

Other statements:
- Mea1 (located in cytoplasm) [direct assay: PMID 12444059]